Equation: (S,S)-2-(C-substituted-aminomethyl)-4-acyl-5-methyl-2-oxazoline-[protein] + O2 = (S)-2-(C-substituted-aminomethyl)-4-acyl-5-methyl-1,3-oxazole-[protein] + H2O2
Left side:
- (S,S)-2-(C-substituted-aminomethyl)-4-acyl-5-methyl-2-oxazoline-[protein]: GENERIC:16322; reactive part (S,S)-2-(C-substituted-aminomethyl)-4-acyl-5-methyl-2-oxazoline residue (CHEBI:145826)
- O2 [dioxygen]: CHEBI:15379; formula O2, charge 0; SMILES O=O
Right side:
- (S)-2-(C-substituted-aminomethyl)-4-acyl-5-methyl-1,3-oxazole-[protein]: GENERIC:16323; reactive part (S)-2-(C-substituted-aminomethyl)-4-acyl-5-methyl-1,3-oxazole residue (CHEBI:145827)
- H2O2 [hydrogen peroxide]: CHEBI:16240; formula H2O2, charge 0; SMILES OO
Reaction SMILES (left to right): *N[C@@H](*)C1=N[C@H](C(*)=O)C(C)O1.O=O>>*N[C@@H](*)C1=NC(C(*)=O)=C(C)O1.[H]OO[H]
Status: approved, chemically balanced.

Literature: PMID:8895467, PMID:30661981, PMID:27841750, PMID:15883371

Enzyme classification: EC 1.3.3.16, oxazoline dehydrogenase
Cross-references: MetaCyc RXN-21188
Rhea entry RHEA:63364.
